Cisplatin (part 29 of 34)
Homo sapiens, Comparative Toxicogenomics Database, MeSH D002945

- [isoliensinine results in increased susceptibility to Cisplatin] which results in decreased cellular metabolic process, in Intestine, Large, Cell Line, Tumor (PMID 31255669)
- (+)-JQ1 compound promotes the reaction [Cisplatin results in decreased cellular metabolic process], in Ovary, Cell Line, Tumor (PMID 29567272)
- kang-lai-te promotes the reaction [Cisplatin results in decreased cellular metabolic process], in Hep G2 Cells (PMID 32918990)
- MAPK15 protein affects the reaction [Cisplatin results in decreased cellular metabolic process], in Lung, Cell Line, Tumor (PMID 36425765)
- MAPK15 protein affects the reaction [TNF protein affects the reaction [Cisplatin results in decreased cellular metabolic process]], in Lung, Cell Line, Tumor (PMID 36425765)
- MAPK15 protein promotes the reaction [Cisplatin results in decreased cellular metabolic process], in Lung, Cell Line, Tumor (PMID 36425765)
- MDM2 protein promotes the reaction [Cisplatin results in decreased cellular metabolic process], in Kidney Tubules, Epithelial Cells, Cell Line (PMID 32856486)
- [MIR20A mRNA affects the susceptibility to Cisplatin] which affects cellular metabolic process, in Ovary, Cell Line, Tumor (PMID 34990753)
- [MUC16 results in decreased susceptibility to Cisplatin] which results in increased cellular metabolic process, in A549 Cells (PMID 29552305)
- [MUC16 results in decreased susceptibility to Cisplatin] which results in increased cellular metabolic process, in Lung, Cell Line, Tumor (PMID 29552305)
- necrostatin-1 inhibits the reaction [Cisplatin results in decreased cellular metabolic process], in Kidney Tubules, Proximal, Epithelial Cells, Cell Line, Transformed (PMID 34785303)
- neferine promotes the reaction [Cisplatin results in decreased cellular metabolic process], in Intestine, Large, Cell Line, Tumor (PMID 31255669)
- [neferine results in increased susceptibility to Cisplatin] which results in decreased cellular metabolic process, in Intestine, Large, Cell Line, Tumor (PMID 31255669)
- Nicotinamide Mononucleotide inhibits the reaction [[NNT protein inhibits the reaction [NNT protein modified form results in decreased susceptibility to Cisplatin]] which results in decreased cellular metabolic process], in A549 Cells (PMID 36336710)
- [NNT protein inhibits the reaction [NNT protein modified form results in decreased susceptibility to Cisplatin]] which results in decreased cellular metabolic process, in A549 Cells (PMID 36336710)
- NOTCH1 protein affects the reaction [Cadmium Chloride inhibits the reaction [Cisplatin results in decreased cellular metabolic process]], in A549 Cells (PMID 28302721)
- NOTCH1 protein affects the reaction [Cadmium Chloride inhibits the reaction [Cisplatin results in decreased cellular metabolic process]], in Lung, Cell Line, Tumor (PMID 28302721)
- NOTCH1 protein affects the reaction [MDM2 protein promotes the reaction [Cisplatin results in decreased cellular metabolic process]], in Kidney Tubules, Epithelial Cells, Cell Line (PMID 32856486)
- N-(oxo-5,6-dihydrophenanthridin-2-yl)-N,N-dimethylacetamide hydrochloride promotes the reaction [Cisplatin results in decreased cellular metabolic process], in HeLa Cells (PMID 31303961)
- N-(oxo-5,6-dihydrophenanthridin-2-yl)-N,N-dimethylacetamide hydrochloride promotes the reaction [Cisplatin results in decreased cellular metabolic process], in Cervix Uteri, Cell Line, Transformed (PMID 31303961)
- N-(oxo-5,6-dihydrophenanthridin-2-yl)-N,N-dimethylacetamide hydrochloride promotes the reaction [Cisplatin results in decreased cellular metabolic process], in A549 Cells (PMID 23410825)
- N-(oxo-5,6-dihydrophenanthridin-2-yl)-N,N-dimethylacetamide hydrochloride promotes the reaction [Cisplatin results in decreased cellular metabolic process], in HT29 Cells (PMID 18468580)
- [N-(oxo-5,6-dihydrophenanthridin-2-yl)-N,N-dimethylacetamide hydrochloride results in increased susceptibility to Cisplatin] which results in decreased cellular metabolic process, in HeLa Cells (PMID 31303961)
- [N-(oxo-5,6-dihydrophenanthridin-2-yl)-N,N-dimethylacetamide hydrochloride results in increased susceptibility to Cisplatin] which results in decreased cellular metabolic process, in Cervix Uteri, Cell Line, Transformed (PMID 31303961)
- [N-(oxo-5,6-dihydrophenanthridin-2-yl)-N,N-dimethylacetamide hydrochloride results in increased susceptibility to Cisplatin] which results in decreased cellular metabolic process, in HT29 Cells (PMID 18468580)
- Oleanolic Acid promotes the reaction [Cisplatin results in decreased cellular metabolic process], in HeLa Cells (PMID 31306688)
- [Oleanolic Acid results in increased susceptibility to Cisplatin] which results in decreased cellular metabolic process, in HeLa Cells (PMID 31306688)
- PARP1 protein affects the reaction [Cisplatin results in decreased cellular metabolic process], in HeLa Cells (PMID 31303961)
- PARP1 protein affects the reaction [Cisplatin results in decreased cellular metabolic process], in Cervix Uteri, Cell Line, Transformed (PMID 31303961)
- PARP3 protein mutant form promotes the reaction [Cisplatin results in decreased cellular metabolic process], in MDA-MB-231 Cells (PMID 38830565)
- [PARP3 protein mutant form results in increased susceptibility to Cisplatin] which results in decreased cellular metabolic process, in MDA-MB-231 Cells (PMID 38830565)
- PD 150606 inhibits the reaction [Cisplatin results in decreased cellular metabolic process], in Esophagus, Cell Line, Tumor (PMID 35525317)
- plumbagin promotes the reaction [Cisplatin results in decreased cellular metabolic process], in Cervix Uteri, Cell Line, Tumor (PMID 36336213)
- [plumbagin results in increased susceptibility to Cisplatin] which results in decreased cellular metabolic process, in Cervix Uteri, Cell Line, Tumor (PMID 36336213)
- [PRDX2 protein affects the susceptibility to Cisplatin] which affects cellular metabolic process, in Urinary Bladder, Cell Line, Tumor (PMID 38294069)
- PRMT1 protein inhibits the reaction [Cisplatin results in decreased cellular metabolic process], in Bone and Bones, Cell Line, Tumor (PMID 37700640)
- PTEN protein affects the reaction [3-amino-6-(4-(methylsulfonyl)phenyl)-N-phenylpyrazine-2-carboxamide promotes the reaction [Cisplatin results in decreased cellular metabolic process]], in Breast, Cell Line, Tumor (PMID 37802411)
- PTEN protein affects the reaction [Cisplatin results in decreased cellular metabolic process], in Breast, Cell Line, Tumor (PMID 37802411)
- [PTEN protein affects the susceptibility to [Cisplatin co-treated with 3-amino-6-(4-(methylsulfonyl)phenyl)-N-phenylpyrazine-2-carboxamide]] which affects cellular metabolic process, in Breast, Cell Line, Tumor (PMID 37802411)
- [RBP1 protein affects the susceptibility to Cisplatin] which affects cellular metabolic process, in Ovary, Cell Line, Tumor (PMID 34990753)
- Roflumilast promotes the reaction [Cisplatin results in decreased cellular metabolic process], in Prostate, Cell Line, Tumor (PMID 33757793)
- Ropivacaine promotes the reaction [Cisplatin results in decreased cellular metabolic process], in Colon, Cell Line, Tumor (PMID 39053794)
- rosamultin inhibits the reaction [Cisplatin results in decreased cellular metabolic process], in HEK293 Cells (PMID 34533242)
- Rutin inhibits the reaction [Cisplatin results in decreased cellular metabolic process], in Mesangial Cells, Cells, Cultured (PMID 29962303)
- S63845 promotes the reaction [Cisplatin results in decreased cellular metabolic process], in Breast, Cell Line, Tumor (PMID 37760451)
- [sarpogrelate co-treated with Carbidopa] inhibits the reaction [Cisplatin results in decreased cellular metabolic process], in Kidney Tubules, Proximal, Cell Line (PMID 34560070)
- sarpogrelate inhibits the reaction [Cisplatin results in decreased cellular metabolic process], in Kidney Tubules, Proximal, Cell Line (PMID 34560070)
- sclareol promotes the reaction [Cisplatin results in decreased cellular metabolic process], in A549 Cells (PMID 33164868)
- selenocystine promotes the reaction [Cisplatin results in decreased cellular metabolic process], in Hep G2 Cells (PMID 39461470)
- selenocystine promotes the reaction [Cisplatin results in decreased cellular metabolic process], in Hepatocytes, Cell Line, Tumor (PMID 39461470)
- SNAI1 protein affects the reaction [Cadmium Chloride inhibits the reaction [Cisplatin results in decreased cellular metabolic process]], in A549 Cells (PMID 28302721)
- SRT1720 inhibits the reaction [Cisplatin results in decreased cellular metabolic process], in Chondrocytes, Cell Line, Transformed (PMID 37497868)
- TNF protein affects the reaction [Cisplatin results in decreased cellular metabolic process], in Lung, Cell Line, Tumor (PMID 36425765)
- [TNF protein co-treated with MAPK15 protein] promotes the reaction [Cisplatin results in decreased cellular metabolic process], in Lung, Cell Line, Tumor (PMID 36425765)
- TNF protein promotes the reaction [Cisplatin results in decreased cellular metabolic process], in Lung, Cell Line, Tumor (PMID 36425765)
- TP73 protein affects the reaction [Cisplatin results in decreased cellular metabolic process], in Breast, Cell Line, Tumor (PMID 37760451)
- TRAF2 protein affects the reaction [Cisplatin results in decreased cellular metabolic process], in Fibroblasts, Cell Line, Tumor (PMID 32238696)
- TRPV2 protein promotes the reaction [Cannabidiol promotes the reaction [Cisplatin results in decreased cellular metabolic process]], in Endometrium, Cell Line, Tumor (PMID 32751388)
- TRPV2 protein promotes the reaction [Cisplatin promotes the reaction [Cannabidiol results in decreased cellular metabolic process]], in Endometrium, Cell Line, Tumor (PMID 32751388)
- [TRPV2 protein results in increased susceptibility to Cisplatin] which results in decreased cellular metabolic process, in Endometrium, Cell Line, Tumor (PMID 32751388)
- [VPS37A protein results in increased susceptibility to Cisplatin] which results in decreased cellular metabolic process, in Esophagus, Cell Line, Tumor (PMID 31152734)
- xanthohumol promotes the reaction [Cisplatin results in decreased cellular metabolic process], in A549 Cells (PMID 35259468)
- xanthohumol promotes the reaction [Cisplatin results in decreased cellular metabolic process], in Lung, Cell Line, Tumor (PMID 35259468)
- zerumbone promotes the reaction [Cisplatin results in decreased cellular metabolic process], in Hep G2 Cells (PMID 36122806)
- bafilomycin A1 inhibits the reaction [Cisplatin results in decreased cellular response to cisplatin], in Neural Stem Cells, Cell Line, Tumor (PMID 30871063)
- Chloroquine inhibits the reaction [Cisplatin results in decreased cellular response to cisplatin], in Neural Stem Cells, Cell Line, Tumor (PMID 30871063)
- Cisplatin affects cellular response to cisplatin, in Ovary, Cell Line, Tumor (PMID 21696631)
- Cisplatin results in decreased cellular response to cisplatin, in Stomach, Cell Line, Tumor (PMID 27994509, 35088190)
- Cisplatin results in decreased cellular response to cisplatin, in HeLa Cells (PMID 30506648)
- Cisplatin results in decreased cellular response to cisplatin, in Neural Stem Cells, Cell Line, Tumor (PMID 30871063)
- Cisplatin results in decreased cellular response to cisplatin, in A549 Cells (PMID 33785417)
- Cisplatin results in decreased cellular response to cisplatin, in Bronchi, Neuroendocrine Cells, Cell Line, Tumor (PMID 33785417)
- [Cisplatin results in decreased cellular response to cisplatin] inhibits the reaction [Cisplatin results in increased negative regulation of cell population proliferation], in Neural Stem Cells, Cell Line, Tumor (PMID 30871063)
- [Cisplatin results in decreased cellular response to cisplatin] inhibits the reaction [Cisplatin results in increased positive regulation of apoptotic process], in Neural Stem Cells, Cell Line, Tumor (PMID 30871063)
- [Cisplatin results in decreased cellular response to cisplatin] which results in decreased expression of BAX mRNA, in Stomach, Cell Line, Tumor (PMID 35088190)
- [Cisplatin results in decreased cellular response to cisplatin] which results in decreased expression of CAPNS1 protein, in Stomach, Cell Line, Tumor (PMID 27994509)
- [Cisplatin results in decreased cellular response to cisplatin] which results in decreased expression of MIR514A1 mRNA, in Stomach, Cell Line, Tumor (PMID 35088190)
- [Cisplatin results in decreased cellular response to cisplatin] which results in decreased negative regulation of cell population proliferation, in HeLa Cells (PMID 30506648)
- [Cisplatin results in decreased cellular response to cisplatin] which results in increased expression of BCL2 mRNA, in Stomach, Cell Line, Tumor (PMID 35088190)
- [Cisplatin results in decreased cellular response to cisplatin] which results in increased expression of COMMD7 mRNA, in Stomach, Cell Line, Tumor (PMID 35088190)
- [Cisplatin results in decreased cellular response to cisplatin] which results in increased expression of KRAS mRNA, in HeLa Cells (PMID 30506648)
- [Cisplatin results in decreased cellular response to cisplatin] which results in increased expression of LINC00852 mRNA, in Stomach, Cell Line, Tumor (PMID 35088190)
- [Cisplatin results in decreased cellular response to cisplatin] which results in increased expression of MIR491 mRNA, in Stomach, Cell Line, Tumor (PMID 27994509)
- [Cisplatin results in decreased cellular response to cisplatin] which results in increased expression of MIR99A mRNA, in Stomach, Cell Line, Tumor (PMID 27994509)
- [Cisplatin results in decreased cellular response to cisplatin] which results in increased negative regulation of apoptotic process, in Stomach, Cell Line, Tumor (PMID 35088190)
- [Cisplatin results in decreased cellular response to cisplatin] which results in increased positive regulation of cell population proliferation, in Stomach, Cell Line, Tumor (PMID 35088190)
- COMMD7 protein promotes the reaction [Cisplatin results in decreased cellular response to cisplatin], in Stomach, Cell Line, Tumor (PMID 35088190)
- COMMD7 protein promotes the reaction [[Cisplatin results in decreased cellular response to cisplatin] which results in decreased expression of BAX mRNA], in Stomach, Cell Line, Tumor (PMID 35088190)
- COMMD7 protein promotes the reaction [[Cisplatin results in decreased cellular response to cisplatin] which results in increased expression of BCL2 mRNA], in Stomach, Cell Line, Tumor (PMID 35088190)
- COMMD7 protein promotes the reaction [[Cisplatin results in decreased cellular response to cisplatin] which results in increased negative regulation of apoptotic process], in Stomach, Cell Line, Tumor (PMID 35088190)
- COMMD7 protein promotes the reaction [[Cisplatin results in decreased cellular response to cisplatin] which results in increased positive regulation of cell population proliferation], in Stomach, Cell Line, Tumor (PMID 35088190)
- ELK1 mRNA inhibits the reaction [tanshinone inhibits the reaction [Cisplatin results in decreased cellular response to cisplatin]], in HeLa Cells (PMID 30506648)
- ELK1 mRNA inhibits the reaction [tanshinone inhibits the reaction [[Cisplatin results in decreased cellular response to cisplatin] which results in decreased negative regulation of cell population proliferation]], in HeLa Cells (PMID 30506648)
- [isoliensinine results in increased cellular response to cisplatin] which results in increased uptake of Cisplatin, in Intestine, Large, Cell Line, Tumor (PMID 31255669)
- KRAS mRNA inhibits the reaction [tanshinone inhibits the reaction [Cisplatin results in decreased cellular response to cisplatin]], in HeLa Cells (PMID 30506648)
- KRAS mRNA inhibits the reaction [tanshinone inhibits the reaction [[Cisplatin results in decreased cellular response to cisplatin] which results in decreased negative regulation of cell population proliferation]], in HeLa Cells (PMID 30506648)
- LINC00852 mRNA promotes the reaction [Cisplatin results in decreased cellular response to cisplatin], in Stomach, Cell Line, Tumor (PMID 35088190)
- LINC00852 mRNA promotes the reaction [[Cisplatin results in decreased cellular response to cisplatin] which results in decreased expression of BAX mRNA], in Stomach, Cell Line, Tumor (PMID 35088190)
- LINC00852 mRNA promotes the reaction [[Cisplatin results in decreased cellular response to cisplatin] which results in increased expression of BCL2 mRNA], in Stomach, Cell Line, Tumor (PMID 35088190)
- LINC00852 mRNA promotes the reaction [[Cisplatin results in decreased cellular response to cisplatin] which results in increased negative regulation of apoptotic process], in Stomach, Cell Line, Tumor (PMID 35088190)
- LINC00852 mRNA promotes the reaction [[Cisplatin results in decreased cellular response to cisplatin] which results in increased positive regulation of cell population proliferation], in Stomach, Cell Line, Tumor (PMID 35088190)
- MIR514A1 mRNA inhibits the reaction [Cisplatin results in decreased cellular response to cisplatin], in Stomach, Cell Line, Tumor (PMID 35088190)
- MIR514A1 mRNA inhibits the reaction [[Cisplatin results in decreased cellular response to cisplatin] which results in decreased expression of BAX mRNA], in Stomach, Cell Line, Tumor (PMID 35088190)
- MIR514A1 mRNA inhibits the reaction [[Cisplatin results in decreased cellular response to cisplatin] which results in increased expression of BCL2 mRNA], in Stomach, Cell Line, Tumor (PMID 35088190)
- MIR514A1 mRNA inhibits the reaction [[Cisplatin results in decreased cellular response to cisplatin] which results in increased negative regulation of apoptotic process], in Stomach, Cell Line, Tumor (PMID 35088190)
- MIR514A1 mRNA inhibits the reaction [[Cisplatin results in decreased cellular response to cisplatin] which results in increased positive regulation of cell population proliferation], in Stomach, Cell Line, Tumor (PMID 35088190)
- [neferine results in increased cellular response to cisplatin] which results in increased uptake of Cisplatin, in Intestine, Large, Cell Line, Tumor (PMID 31255669)
- sodium arsenite affects the reaction [Cisplatin affects cellular response to cisplatin], in Ovary, Cell Line, Tumor (PMID 21696631)
- tanshinone inhibits the reaction [Cisplatin results in decreased cellular response to cisplatin], in HeLa Cells (PMID 30506648)
- tanshinone inhibits the reaction [[Cisplatin results in decreased cellular response to cisplatin] which results in decreased negative regulation of cell population proliferation], in HeLa Cells (PMID 30506648)
- 2-(4-morpholinyl)-8-phenyl-4H-1-benzopyran-4-one inhibits the reaction [hexabromocyclododecane inhibits the reaction [Cisplatin results in increased cellular response to DNA damage stimulus]], in Hep G2 Cells (PMID 24960055)
- 2-(4-morpholinyl)-8-phenyl-4H-1-benzopyran-4-one inhibits the reaction [hexabromocyclododecane inhibits the reaction [Cisplatin results in increased cellular response to DNA damage stimulus]], in Hepatocytes, Cell Line, Tumor (PMID 24960055)
- 2-(4-morpholinyl)-8-phenyl-4H-1-benzopyran-4-one inhibits the reaction [Polychlorinated Biphenyls inhibits the reaction [Cisplatin results in increased cellular response to DNA damage stimulus]], in Hep G2 Cells (PMID 24960055)
- 2-(4-morpholinyl)-8-phenyl-4H-1-benzopyran-4-one inhibits the reaction [Polychlorinated Biphenyls inhibits the reaction [Cisplatin results in increased cellular response to DNA damage stimulus]], in Hepatocytes, Cell Line, Tumor (PMID 24960055)
- 2-(4-morpholinyl)-8-phenyl-4H-1-benzopyran-4-one promotes the reaction [hexabromocyclododecane inhibits the reaction [Cisplatin results in increased cellular response to DNA damage stimulus]], in Hepatocytes, Cell Line, Tumor (PMID 24960055)
- 2-(4-morpholinyl)-8-phenyl-4H-1-benzopyran-4-one promotes the reaction [Polychlorinated Biphenyls inhibits the reaction [Cisplatin results in increased cellular response to DNA damage stimulus]], in Hepatocytes, Cell Line, Tumor (PMID 24960055)
- CEP 8983 promotes the reaction [[Cisplatin results in increased cellular response to DNA damage stimulus] which results in increased abundance of cisplatin-DNA adduct], in A549 Cells (PMID 23410825)
- Cisplatin results in increased cellular response to DNA damage stimulus, in Hep G2 Cells (PMID 24960055)
- Cisplatin results in increased cellular response to DNA damage stimulus, in Hepatocytes, Cell Line, Tumor (PMID 24960055)
- Cisplatin results in increased cellular response to DNA damage stimulus, in Brain, Cell Line, Tumor (PMID 26338418)
- Cisplatin results in increased cellular response to DNA damage stimulus, in Lung, Cell Line, Tumor (PMID 23410825, 25776512)
- Cisplatin results in increased cellular response to DNA damage stimulus, in Kidney Tubules, Cell Line (PMID 30452898)
- Cisplatin results in increased cellular response to DNA damage stimulus, in A549 Cells (PMID 23410825)
- Cisplatin results in increased cellular response to DNA damage stimulus, in Kidney Tubules, Proximal, Cell Line (PMID 25806124)
- [Cisplatin results in increased cellular response to DNA damage stimulus] which results in increased abundance of 8-Hydroxy-2'-Deoxyguanosine, in Kidney Tubules, Proximal, Cell Line (PMID 25806124)
- [Cisplatin results in increased cellular response to DNA damage stimulus] which results in increased abundance of cisplatin-DNA adduct, in Lung, Cell Line, Tumor (PMID 23410825)
- [Cisplatin results in increased cellular response to DNA damage stimulus] which results in increased abundance of cisplatin-DNA adduct, in A549 Cells (PMID 23410825)
- ERCC5 gene SNP inhibits the reaction [Cisplatin results in increased cellular response to DNA damage stimulus], in Brain, Cell Line, Tumor (PMID 26338418)
- hexabromocyclododecane inhibits the reaction [Cisplatin results in increased cellular response to DNA damage stimulus], in Hep G2 Cells (PMID 24960055)
- hexabromocyclododecane inhibits the reaction [Cisplatin results in increased cellular response to DNA damage stimulus], in Hepatocytes, Cell Line, Tumor (PMID 24960055)
- N-(oxo-5,6-dihydrophenanthridin-2-yl)-N,N-dimethylacetamide hydrochloride inhibits the reaction [Cisplatin results in increased cellular response to DNA damage stimulus], in Kidney Tubules, Proximal, Cell Line (PMID 25806124)
- N-(oxo-5,6-dihydrophenanthridin-2-yl)-N,N-dimethylacetamide hydrochloride inhibits the reaction [[Cisplatin results in increased cellular response to DNA damage stimulus] which results in increased abundance of 8-Hydroxy-2'-Deoxyguanosine], in Kidney Tubules, Proximal, Cell Line (PMID 25806124)
- N-(oxo-5,6-dihydrophenanthridin-2-yl)-N,N-dimethylacetamide hydrochloride promotes the reaction [[Cisplatin results in increased cellular response to DNA damage stimulus] which results in increased abundance of cisplatin-DNA adduct], in A549 Cells (PMID 23410825)
- Omeprazole inhibits the reaction [Cisplatin results in increased cellular response to DNA damage stimulus], in Kidney Tubules, Cell Line (PMID 30452898)
- Polychlorinated Biphenyls inhibits the reaction [Cisplatin results in increased cellular response to DNA damage stimulus], in Hep G2 Cells (PMID 24960055)
- Polychlorinated Biphenyls inhibits the reaction [Cisplatin results in increased cellular response to DNA damage stimulus], in Hepatocytes, Cell Line, Tumor (PMID 24960055)
- [S100A11 mutant form results in increased susceptibility to Cisplatin] which results in increased cellular response to DNA damage stimulus, in Lung, Cell Line, Tumor (PMID 25940438)
- [Hydrogen Peroxide results in increased cellular response to hydrogen peroxide] which affects the susceptibility to Cisplatin, in Kidney, Cell Line, Tumor (PMID 26519223)
- Cisplatin affects cellular response to stress, in HeLa Cells (PMID 24036268)
- 3-methyladenine inhibits the reaction [[[Cisplatin results in increased cellular response to xenobiotic stimulus] which results in increased release from viral latency] which results in increased viral DNA genome replication], in Hep G2 Cells (PMID 30550853)
- Acetylcysteine inhibits the reaction [[[Cisplatin results in increased cellular response to xenobiotic stimulus] which results in increased release from viral latency] which results in increased viral DNA genome replication], in Hep G2 Cells (PMID 30550853)
- AKT activator SC79 inhibits the reaction [[[Cisplatin results in increased cellular response to xenobiotic stimulus] which results in increased release from viral latency] which results in increased viral DNA genome replication], in Hep G2 Cells (PMID 30550853)
- ATG5 protein affects the reaction [[[Cisplatin results in increased cellular response to xenobiotic stimulus] which results in increased release from viral latency] which results in increased viral DNA genome replication], in Hep G2 Cells (PMID 30550853)
- Chloroquine inhibits the reaction [[[Cisplatin results in increased cellular response to xenobiotic stimulus] which results in increased release from viral latency] which results in increased viral DNA genome replication], in Hep G2 Cells (PMID 30550853)
- Cisplatin results in increased cellular response to xenobiotic stimulus (PMID 30550853)
- Cisplatin results in increased cellular response to xenobiotic stimulus, in Hep G2 Cells (PMID 30550853)
- [Cisplatin results in increased cellular response to xenobiotic stimulus] which results in increased release from viral latency (PMID 30550853)
- [Cisplatin results in increased cellular response to xenobiotic stimulus] which results in increased release from viral latency, in Hep G2 Cells (PMID 30550853)
- [[Cisplatin results in increased cellular response to xenobiotic stimulus] which results in increased release from viral latency] which results in increased viral DNA genome replication, in Hep G2 Cells (PMID 30550853)
- MAPK8 protein affects the reaction [[[Cisplatin results in increased cellular response to xenobiotic stimulus] which results in increased release from viral latency] which results in increased viral DNA genome replication], in Hep G2 Cells (PMID 30550853)
- [Oleanolic Acid results in increased cellular response to xenobiotic stimulus] which results in increased susceptibility to Cisplatin, in Stomach, Cell Line, Tumor (PMID 27417252)
- [Rosiglitazone results in increased cellular response to xenobiotic stimulus] which results in increased susceptibility to Cisplatin, in Stomach, Cell Line, Tumor (PMID 27417252)
- Cisplatin results in increased cellular senescence, in Bone Marrow, Mesenchymal Stem Cells (PMID 33491125)
- [Cisplatin results in increased cellular senescence] which results in increased expression of GLB1 protein, in Bone Marrow, Mesenchymal Stem Cells (PMID 33491125)
- 2-aminoethyl diphenylborinate inhibits the reaction [Eicosapentaenoic Acid promotes the reaction [Cisplatin affects cell volume homeostasis]], in Brain, Cell Line, Tumor (PMID 35395232)
- Cisplatin affects cell volume homeostasis, in Brain, Cell Line, Tumor (PMID 35395232)
- Eicosapentaenoic Acid promotes the reaction [Cisplatin affects cell volume homeostasis], in Brain, Cell Line, Tumor (PMID 35395232)
- [Omeprazole results in increased susceptibility to Cisplatin] which affects coenzyme A metabolic process, in A549 Cells (PMID 35447140)
- [[Omeprazole results in increased susceptibility to Cisplatin] which affects coenzyme A metabolic process] which affects the abundance of 4'-phosphopantetheine, in A549 Cells (PMID 35447140)
- Cisplatin affects creatinine metabolic process, in Liver, Cell Line, Tumor (PMID 28073184)
- [Palmitic Acid co-treated with Cisplatin] affects creatinine metabolic process, in Liver, Cell Line, Tumor (PMID 28073184)
- Cisplatin results in increased detection of oxidative stress, in HEK293 Cells (PMID 24113306, 34533242)
- Cisplatin results in increased detection of oxidative stress, in Kidney Tubules, Proximal, Epithelial Cells, Cell Line, Transformed (PMID 34785303)
- [Cisplatin results in increased detection of oxidative stress] which results in decreased abundance of Glutathione, in HEK293 Cells (PMID 34533242)
- [Cisplatin results in increased detection of oxidative stress] which results in decreased superoxide dismutase activity, in HEK293 Cells (PMID 34533242)
- [Cisplatin results in increased detection of oxidative stress] which results in increased abundance of Malondialdehyde, in Kidney Tubules, Proximal, Epithelial Cells, Cell Line, Transformed (PMID 34785303)
- [Cisplatin results in increased detection of oxidative stress] which results in increased abundance of Reactive Oxygen Species, in HEK293 Cells, Intracellular Space (PMID 34533242)
- Curcumin inhibits the reaction [Cisplatin results in increased detection of oxidative stress], in HEK293 Cells (PMID 24113306)
- Curcumin inhibits the reaction [Vehicle Emissions promotes the reaction [Cisplatin results in increased detection of oxidative stress]], in HEK293 Cells (PMID 24113306)
- gap 27 peptide inhibits the reaction [[Cisplatin results in increased detection of oxidative stress] which results in increased abundance of Malondialdehyde], in Kidney Tubules, Proximal, Epithelial Cells, Cell Line, Transformed (PMID 34785303)
- GJA1 protein affects the reaction [[Cisplatin results in increased detection of oxidative stress] which results in increased abundance of Malondialdehyde], in Kidney Tubules, Proximal, Epithelial Cells, Cell Line, Transformed (PMID 34785303)
- rosamultin inhibits the reaction [[Cisplatin results in increased detection of oxidative stress] which results in decreased abundance of Glutathione], in HEK293 Cells (PMID 34533242)
- rosamultin inhibits the reaction [[Cisplatin results in increased detection of oxidative stress] which results in decreased superoxide dismutase activity], in HEK293 Cells (PMID 34533242)
- rosamultin inhibits the reaction [[Cisplatin results in increased detection of oxidative stress] which results in increased abundance of Reactive Oxygen Species], in HEK293 Cells, Intracellular Space (PMID 34533242)
